# Muscle-derived dystrobrevin-syntrophin complex

Organism: Mus musculus
Source: CORUM
Cell line: muscle
Purification: coimmunoprecipitation
Reference: PMID 10545507

The authors differentiate between alpha-dystrobrevin 1 and alpha-dystrobrevin 2.Since the authors did not specify syntrophin, we used Snta1.

Subunits (2):
- Snta1 (syntrophin, acidic 1): Alpha-1-syntrophin
- Dtna (dystrobrevin alpha): Dystrobrevin alpha

Functions: muscle contraction
